Pathway: UMP biosynthesis via salvage pathway
Organism: Thermotoga sp. (strain RQ2)

Class: Pyrimidine metabolism

Sub-pathway: UMP from uracil
Step 1 of 1: Uracil phosphoribosyltransferase, gene upp (TRQ2_0206), UniProt B1L7Y5, EC 2.4.2.9
  UMP + diphosphate = 5-phospho-alpha-D-ribose 1-diphosphate + uracil [RHEA:13017]
  Cofactors: Mg(2+)
  Regulation: Allosterically activated by GTP.
  Function: Catalyzes the conversion of uracil and 5-phospho-alpha-D-ribose 1-diphosphate (PRPP) to UMP and diphosphate.
  Evidence for the pathway: by sequence model
